MNXR172728: glucose-1,6-bisphosphate synthase

Reaction: Ribose 1,5-bisphosphate + (2R)-3-phosphoglycerate = alpha-D-ribose 1-phosphate + Glyceric acid 1,3-biphosphate
Not balanced or not checked.
EC numbers: 2.7.1.106 (glucose-1,6-bisphosphate synthase)

The same reaction in each source database:
- SABIO-RK 14922: Glycerate 1,3-bisphosphate + Ribose 1-phosphate = Glycerate 3-phosphate + Ribose 1,5-bisphosphate
